Candidate Mus musculus genes, from OCR of the figure and alias matching: Nq1, Keap1, 106821731

Caption: The potential molecular mechanism of catechin, lycopene, curcumin, resveratrol, and mulberry leaf modulating Nrf2/ARE pathway and its downstream antioxidant protein. Nrf2/ARE, nuclear factor (erythroid-derived 2)-like 2/antioxidant response element.
Paper: Antioxidant capacity of phytochemicals and their potential effects on oxidative status in animals — A review. M. T. Lee, et al. Asian-Australas J Anim Sci. 2017 Mar;30(3):299-308. PMC5337908, F2
Pathway figure: The potential molecular mechanism of catechin, lycopene, curcumin, resveratrol, and mulberry leaf modulating Nrf2/ARE pathway and its downstream antioxidant protein
